MNXR114040: 2-amino-1-hydroxyethylphosphonate:oxygen 1-oxidoreductase (glycine-forming)

Reaction: 2 H(+) + glycine + phosphate = (1R)-(2-amino-1-hydroxyethyl)phosphonate + O2
Mass and charge balanced.
EC numbers: 1.13.11.78 (2-amino-1-hydroxyethylphosphonate dioxygenase (glycine-forming))

The same reaction in each source database:
- KEGG R10722 (2-amino-1-hydroxyethylphosphonate:oxygen 1-oxidoreductase (glycine-forming)): (2-Amino-1-hydroxyethyl)phosphonate + Oxygen <=> Glycine + Orthophosphate
- MetaCyc RXN-15310: (1R)-(2-amino-1-hydroxyethyl)phosphonate + dioxygen => glycine + phosphate + 2 H+
- Rhea 41444: (1R)-(2-amino-1-hydroxyethyl)phosphonate + O2 = glycine + phosphate + 2 H(+)
- ModelSEED rxn40456 (2-amino-1-hydroxyethylphosphonate:oxygen 1-oxidoreductase (glycine-forming)): O2 + 1-Hydroxy-2-aminoethylphosphonate = Phosphate + Glycine + 2 H+
